Text mining of the figure suggests these Homo sapiens genes: IGF1, CTNNB1, GSK3B, APC, FNDC5, RHEB, MFN2, UCP1

Caption: Exercise alleviates sarcopenia by regulating multiple signaling pathways. Resistance training prevents muscle fibrosis and atrophy via down-regulation of C1q-induced Wnt signaling or the PI3K-Akt-TSC signaling cascade to regulate mTORC1 signaling through Rheb, which subsequently translocates to lysosomes. Aerobic exercise promotes an increase in the intracellular AMP/ATP ratio, subsequently activating the AMPK/PGC-1α signaling pathway to promote mitochondrial quality control. PGC-1α may activate other transcriptional partners including NRF-1/2 and ERR, which subsequently drive the downstream transcription of genes involved in mitochondrial biogenesis. PGC-1α could enhance the Beclin1 and LC3-II/LC3-I ratio and decreases p62 to significantly increase mitophagy flux. The overexpression of PGC-1α also helps counteract age-related decline in mitochondrial fusion and fission biomarkers such as Mfn2 and Drp1. High-intensity interval static strength training upregulated PGC-1α expression in skeletal muscle, which facilitated the restoration of mitochondrial function. PGC-1α promotes the expression of FNDC5, leading to elevated circulating levels of irisin. Additionally, the increased irisin levels subsequently enhanced the expression of UCP1, thereby stimulating the conversion of white fat into brown fat. PI3K, phosphoinositide 3-kinase; Akt, protein kinase B; TSC, tuberous sclerosis complex; Rheb, Ras homolog enriched in brain; mTORC1, mechanistic target of rapamycin complex 1; C1q, complement component 1q; CKIα, casein kinase Iα; GSK3β, glycogen synthase kinase -3β; TCF, T-cell factor; LEF, lymphoid enhancer-binding factor; PGC-1α, peroxisome proliferator-activated receptor-γ coactivator-1α; FNDC5, fibronectin type III domain containing 5; UCP1, uncoupling protein 1; AMPK, adenosine monophosphate-activated protein kinase; COXIV, cytochrome oxidase subunit IV; Drp1, dynamin-related protein 1; Mfn2, mitofusin 2; P, phosphorylation; BAT, brown adipose tissue
Paper: Exerkines and Sarcopenia: Unveiling the Mechanism Behind Exercise-Induced Mitochondrial Homeostasis. Jiayin Wang, et al. Metabolites. 2025 Jan;15(1). PMC11767263, F1
Pathway figure: Exercise alleviates sarcopenia by regulating multiple signaling pathways
